Organism: Escherichia coli K-12 MG1655
General function: zinc ion binding
Specific function: Binds zinc. Could be an important component of the zinc-balancing mechanism.

Gene Ontology:
Function: periplasmic space; zinc ion binding

Protein: Zinc resistance-associated protein (zraP, b4002, UniProt P0AAA9)